13-methyl-tetra-decanoyl-ACP (cpd11540) in ModelSEED biochemistry

formula C26H49N2O8PRS, charge -2, mass 581.0

Formed in:
- NADPH + H+ + 13-methyl-trans-tetra-dec-2-enoyl-ACP <=> NADP + 13-methyl-tetra-decanoyl-ACP (rxn05403, EC 1.3.1.0)
- NADH + H+ + 13-methyl-trans-tetra-dec-2-enoyl-ACP <=> NAD + 13-methyl-tetra-decanoyl-ACP (rxn05443, EC 1.3.1.0)
Consumed in:
- Malonyl-acyl-carrierprotein- + 13-methyl-tetra-decanoyl-ACP <=> CO2 + ACP + 15-methyl-3-oxo-hexa-decanoyl-ACP (rxn05404, EC 2.3.1.0)
- CoA + 2 H+ + 13-methyl-tetra-decanoyl-ACP <=> fa3coa + ACP (rxn05453, EC 2.3.1.0)